EC 1.1.1.B62: L-galactonate 5-dehydrogenase (NAD+) (BRENDA)
Reaction: L-galactonate + NAD+ = D-tagaturonate + NADH + H+
Class: Oxidoreductases > Acting on the CH-OH group of donors > With NAD+ or NADP+ as acceptor